# DRAM2
Type: protein
Organism: Homo sapiens
Identifier: Q6UX65
Protein name: DNA damage-regulated autophagy modulator protein 2

Curated causal relations that act on it:
- TP53 (Cellular tumor antigen p53) represses the expression of DRAM2 by transcriptional regulation (indirect).
  Evidence (PMID 30755245; Homo sapiens): DRAM2 plays an oncogenic role in NSCLC via regulating p53 expression. Knockdown of DRAM2 caused an increase of p53 and p21 expression, and overexpression of p53 caused a decrease of DRAM2 expression.